Reaction: H2O + Biopterin <-> NH3 + 2,4-Dihydroxy-6-(1,2-dihydroxypropyl)pteridine (SABIO-RK)
MetaNetX Reaction: MNXR172120

Agrobacterium tumefaciens: pterin deaminase (EC 3.5.4.11).
  Biopterin + H2O => 2,4-Dihydroxy-6-(1,2-dihydroxypropyl)pteridine + NH3; recombinant; pH 7.7; kcat 46 ± 4 s^-1, kcat/Km(Biopterin) 1e+06 M^-1 s^-1, Km(Biopterin) 4.7e-05 ± 9e-06 M